Chronic alcohol exposure alters gene expression in HepG2 cells
Chronic alcohol exposure alters gene expression in HepG2 cells. Sirisha Pochareddy, et al. Alcohol Clin Exp Res. ;36(6):1021-1033. PMC3336023, F4

Nrf2-mediated oxidative stress response pathway is shown, with differentially expressed genes (FDR ≤ 15%; difference ≥ 10%) indicated in red (down-regulated) or in green (up-regulated).

Text mining of the figure suggests these Homo sapiens genes: CRAT, ATF4, JUN, MAF, VCP, FTL, FTH1, NHS, CLPP, TXN, GCLM, GER, ERP29
